Defective transport by SLC5A7 causes distal hereditary motor neuronopathy 7A (HMN7A)

Organism: Homo sapiens
Source: Reactome R-HSA-5658471

Parent pathway: SLC transporter disorders

The human SLC5A7 gene encodes a sodium- and chloride-dependent, high affinity choline transporter (CHT) transports choline (Cho) from the extracellular space into neuronal cells. Cho uptake is the rate-limiting step in acetylcholine synthesis, a neurotransmitter released at the neuromuscular junction (NMJ). Defects in SLC5A7 can cause distal hereditary motor neuronopathy 7A (HMN7A; MIM:158580). Distal hereditary motor neuronopathies are a group of neuromuscular disorders caused by selective degeneration of motor neurons in the anterior horn of the spinal cord, without sensory deficit in the posterior horn. The clinical picture consists of a progressive distal muscle wasting and weakness in the legs without clinical sensory loss (Barwick et al. 2012).
Evidence (PubMed): 23141292

Steps:

Reaction 1: Defective SLC5A7 does not cotransport Cho, Cl-, Na+ from extracellular region to cytosol
The human SLC5A7 gene encodes a sodium- and chloride-dependent, high affinity choline transporter (CHT)
transports choline (Cho) from the extracellular space into neuronal cells. Cho uptake is the rate-limiting step in acetylcholine synthesis, aneurotransmitter released at the neuromuscular junction (NMJ). Defects in SLC5A7 can cause distal hereditary motor neuronopathy 7A (HMN7A; MIM:158580). Distal hereditary motor neuronopathies are a group of neuromuscular disorders caused by selective degeneration of motor neurons in the anterior horn of the spinal cord, without sensory deficit in the posterior horn. The clinical picture consists of a progressive distal muscle wasting and weakness in the legs without clinical sensory loss (Barwick et al. 2012). The c.1497delG change in the nucleotide sequence of SLC5A7 is predicted to result in a translational frameshift p.Lys499Asnfs*13 which can cause HMN7A (Barwick et al. 2012).
Failed reaction: it does not take place, and no products form. Normal inputs: Cho + Na+ + Cl-
Compartment: extracellular region
Defective catalyst: SLC5A7 K499Nfs*13 [plasma membrane], lacking its normal choline transmembrane transporter activity
Where:
  Cho = choline
  SLC5A7 K499Nfs*13: with Replacement of residues 499 to 510 by NIYLKVEPCHLN
Evidence (PubMed): 23141292

Participating genes (1): SLC5A7